MNXR115048: 8-hydroxyfuranocoumarin 8-O-methyltransferase

Reaction: S-adenosyl-L-homocysteine + H(+) + an 8-methoxyfurocoumarin = S-adenosyl-L-methionine + an 8-hydroxyfurocoumarin
Mass and charge balanced.
EC numbers: 2.1.1.70 (8-hydroxyfuranocoumarin 8-O-methyltransferase)

The same reaction in each source database:
- MetaCyc 2.1.1.70-RXN: S-adenosyl-L-methionine + an 8-hydroxyfurocoumarin => an 8-methoxyfurocoumarin + S-adenosyl-L-homocysteine + H+
